# Glutathione Metabolism (SMP0000015, PW000004)

Organism: Homo sapiens
Category: Metabolite Pathway / Metabolic

## Description
Glutathione (GSH) is an low-molecular-weight thiol and antioxidant in various species such as plants, mammals and microbes. Glutathione plays important roles in nutrient metabolism, gene expression, etc. and sufficient protein nutrition is important for maintenance of GSH homeostasis. Glutathione is synthesized from glutamate, cysteine, and glycine sequentially by gamma-glutamylcysteine synthetase and GSH synthetase. L-Glutamic acid and cysteine are synthesized to form gamma-glutamylcysteine by glutamate-cysteine ligase that is powered by ATP. Gamma-glutamylcysteine and glycine can be synthesized to form glutathione by enzyme glutathione synthetase that is powered by ATP, too. Glutathione exists oxidized (GSSG) states and in reduced (GSH) state. Oxidation of glutathione happens due to relatively high concentration of glutathione within cells.

## Proteins
Caspase-7 (CASP7, P55210); Glutathione synthetase (GSS, P48637); 5-oxoprolinase (OPLAH, O14841); Gamma-glutamyltransferase 6 (GGT6, Q6P531); Glutamate--cysteine ligase regulatory subunit (GCLM, P48507); Glutamate--cysteine ligase catalytic subunit (GCLC, P48506); Gamma-glutamylcyclotransferase (GGCT, O75223); Aminopeptidase N (ANPEP, P15144); Glutathione reductase, mitochondrial (GSR, P00390); Glutathione S-transferase omega-2 (GSTO2, Q9H4Y5); Glutathione peroxidase 1 (GPX1, P07203)

## Metabolites
(5-L-Glutamyl)-L-amino acid; Adenosine diphosphate; Adenosine triphosphate; Bromomethane; Cysteinylglycine; Glutathione; Glycine; Hydrogen bromide; Hydrogen peroxide; L-Cysteine; L-Glutamic acid; L-amino acid; Methyl-S-Cysteinylglycine; Methyl-S-cystein; NADP; NADPH; Oxidized glutathione; Phosphoric acid; Pyroglutamic acid; S-(methyl)glutathione; Water; γ-Glutamylcysteine

## Reactions
1. Transport: Glutathione [Mitochondrion] => Glutathione [Cytoplasm]
2. Hydrogen peroxide + 2 Glutathione => 2 Water + Oxidized glutathione; catalyst: Glutathione peroxidase 1 (GPX1); EC 1.11.1.9; in Cytoplasm
3. Oxidized glutathione + NADPH <=> 2 Glutathione + NADP; catalyst: Glutathione reductase, mitochondrial (GSR); EC 1.8.1.7; in Mitochondrion
4. Glutathione + Bromomethane => S-(methyl)glutathione + Hydrogen bromide; catalyst: Glutathione S-transferase omega-2 (GSTO2); in Cytosol
5. S-(methyl)glutathione + Water => Methyl-S-Cysteinylglycine + L-Glutamic acid; catalyst: Gamma-glutamyltransferase 6 (GGT6); in Cytosol
6. Methyl-S-Cysteinylglycine + Water => Methyl-S-cystein + Glycine; catalyst: Caspase-7 (CASP7), Aminopeptidase N (ANPEP); EC 3.4.11.2; in Cytosol
7. Glycine + Adenosine triphosphate + γ-Glutamylcysteine => Adenosine diphosphate + Phosphoric acid + Glutathione; catalyst: Glutathione synthetase (GSS); EC 6.3.2.3; in Cytoplasm
8. Glutathione + L-amino acid => Cysteinylglycine + (5-L-Glutamyl)-L-amino acid; catalyst: Gamma-glutamyltransferase 6 (GGT6); in Cell Membrane
9. (5-L-Glutamyl)-L-amino acid => L-amino acid + Pyroglutamic acid; catalyst: Gamma-glutamylcyclotransferase (GGCT); EC 2.3.2.4; in Cytosol
10. Adenosine triphosphate + Pyroglutamic acid + 2 Water => Adenosine diphosphate + Phosphoric acid + L-Glutamic acid; catalyst: 5-oxoprolinase (OPLAH); EC 3.5.2.9; in Cytosol
11. Cysteinylglycine + Water => L-Cysteine + Glycine; catalyst: Aminopeptidase N (ANPEP), Caspase-7 (CASP7); EC 3.4.11.2; in Cytosol
12. L-Cysteine + Adenosine triphosphate + L-Glutamic acid => Adenosine diphosphate + Phosphoric acid + γ-Glutamylcysteine; catalyst: Glutamate--cysteine ligase (GCLM, GCLC); EC 6.3.2.2; in Cytosol
13. γ-Glutamylcysteine => L-Cysteine + Pyroglutamic acid; catalyst: Gamma-glutamylcyclotransferase (GGCT); EC 2.3.2.4; in Cytosol

## Linked pathways
Cysteine Metabolism (SMP0000013) via L-Cysteine; Taurine and Hypotaurine Metabolism (SMP0000021) via L-Cysteine; Glutamate Metabolism (SMP0000072) via L-Glutamic acid

## References
PMID 22995213, PMID 9875551, PMID 3890714, PMID 18796312, PMID 3053703, PMID 23206830, PMID 7646467, PMID 19672693, PMID 14702039, PMID 15489334, PMID 18357469, PMID 10676659, PMID 2901990, PMID 2564851